# hypothetical protein (PA1866)

Organism: Pseudomonas aeruginosa PAO1
Location: Cytoplasmic
General function: nucleobase-containing compound metabolic process
Specific function: ATP-dependent DNA helicase activity, DNA binding, ATP-dependent helicase activity, ATP binding, hydrolase activity, acting on acid anhydrides, in phosphorus-containing anhydrides, nucleic acid binding

## Gene Ontology
Function: ATP-dependent DNA helicase activity; DNA binding; ATP-dependent helicase activity; ATP binding; hydrolase activity, acting on acid anhydrides, in phosphorus-containing anhydrides; nucleic acid binding
Process: nucleobase-containing compound metabolic process